TFIIH basal transcription factor complex TTD-A subunit
KEGG ortholog K10845
Symbol: TTDA, GTF2H5, TFB5

Pathways:
  Basal transcription factors (map03022)
  Nucleotide excision repair (map03420)

Diseases:
  Disorders of nucleotide excision repair (H00403)
  Trichothiodystrophy (H00866)

Functional classification:
  KEGG Orthology (KO) > Brite Hierarchies > Protein families: genetic information processing > Transcription machinery
  KEGG Orthology (KO) > Brite Hierarchies > Protein families: genetic information processing > DNA repair and recombination proteins
  Transcription machinery > Eukaryotic type > RNA polymerase II system > Basal transcription factors > TFIIH
  DNA repair and recombination proteins > Eukaryotic type > SSBR (single strand breaks repair) > NER (nucleotide excision repair) > TFIIH complex

Genes in model organisms:
  Homo sapiens (human): GTF2H5
  Mus musculus (house mouse): Gtf2h5
  Drosophila melanogaster (fruit fly): Tfb5
  Caenorhabditis elegans (nematode): gtf-2H5
  Saccharomyces cerevisiae (budding yeast): TFB5
  Arabidopsis thaliana (thale cress): AT1G12400, AT1G62886
  Rattus norvegicus (rat): 120103497, Gtf2h5
  Danio rerio (zebrafish): gtf2h5
  Schizosaccharomyces pombe (fission yeast): tfb5
  Oryza sativa japonica (Japanese rice): 4338052, 4343686

References:
  Giglia-Mari G et al. A new, tenth subunit of TFIIH is responsible for the DNA repair syndrome trichothiodystrophy group A. Nat Genet 36:714-9 (2004) doi:10.1038/ng1387
